Reaction: Periplasmic lipopolysaccharide group O:11 with a long O antigen polysaccharide + undecaprenyl diphosphate = Periplasmic O antigen group O:11 polysaccharide with a long chain length (25 repeat units) + Core oligosaccharide lipid A
Not balanced or not checked.
Compounds:
- Periplasmic lipopolysaccharide group O:11 with a long O antigen polysaccharide (MNXM1092081; biggM:LPS11__L)
- undecaprenyl diphosphate (MNXM1364680; chebi:53042), C55H92O7P2, charge 0, SMILES CC(C)=CCCC(C)=CCCC(C)=CCCC(C)=CCCC(C)=CCCC(C)=CCCC(C)=CCCC(C)=CCCC(C)=CCCC(C)=CCCC(C)=CCOP(=O)(O)OP(=O)(O)O
- Periplasmic O antigen group O:11 polysaccharide with a long chain length (25 repeat units) (MNXM1092289; biggM:OA11__L)
- Core oligosaccharide lipid A (MNXM47647; biggM:colipa), C176H307N2O100P4, charge -7, SMILES CCCCCCCCCCCCCC(=O)OC(CCCCCCCCCCC)CC(=O)OC1C(NC(=O)CC(CCCCCCCCCCC)OC(=O)CCCCCCCCCCC)C(OCC2OC(OP(=O)([O-])O)C(NC(=O)CC(O)CCCCCCCCCCC)C(OC(=O)CC(O)CCCCCCCCCCC)C2O)OC(COC2(C(=O)[O-])CC(OC3(C(=O)[O-])CC(OC4(C(=O)[O-])CC(O)C(O)C(C(O)CO)O4)C(OC4OC(C)C(O)C(O)C4O)C(C(O)CO)O3)C(OC3OC(C(O)CO)C(OP(=O)([O-])O)C(OC4OC(C(O)COC5OC(C(O)CO)C(O)C(O)C5O)C(OP(=O)([O-])O)C(OC5OC(COC6OC(CO)C(O)C(O)C6O)C(O)C(OC6OC(CO)C(O)C(O)C6OC6OC(COC7OC(C(O)CO)C(O)C(O)C7O)C(O)C(O)C6O)C5O)C4O)C3O)C(C(O)CO)O2)C1OP(=O)([O-])O

The same reaction in each source database:
- BiGG: H+ + Undecaprenyl diphosphate + Periplasmic lipopolysaccharide group O:11 with a long O antigen polysaccharide = Core oligosaccharide lipid A + Periplasmic O antigen group O:11 polysaccharide with a long chain length (25 repeat units)

Names: Long O-antigen consisting of 25 repeat units group O:11 to lipopolysaccharide ligase

Source identifiers: BiGG OA11LL
MetaNetX MNXR159829
